MNXR115468: xanthomonalisin

Reaction: 2 H(+) (MNXM1) + 2 C-terminal proteinogenic amino-acid residue (MNXM729060) = casein (MNXM733322) + H2O (WATER)
Mass and charge balanced.
EC numbers: 3.4.21.101 (xanthomonalisin)

The same reaction in each source database:
- MetaCyc 3.4.21.101-RXN: casein + H2O => 2 a peptide + 2 H+
